Reaction: octan-1-ol (MNXM2410) + Oxidized-Rubredoxins (MNXM739055) + H2O (WATER) = octane (MNXM5860) + O2 (MNXM735438) + Reduced-Rubredoxins (MNXM739107)
Not balanced or not checked.
Compounds:
- octan-1-ol (MNXM2410; chebi:16188), C8H18O, charge 0, SMILES CCCCCCCCO
- Oxidized-Rubredoxins (MNXM739055; seedM:cpd27750), Fe*8, charge 3, SMILES [*][*][Fe+3]([*][*])([*][*])[*][*]
- H2O (WATER; mnx:WATER), H2O, charge 0, SMILES [H]O[H]
- octane (MNXM5860; chebi:17590), C8H18, charge 0, SMILES CCCCCCCC
- O2 (MNXM735438; chebi:15379), O2, charge 0, SMILES O=O
- Reduced-Rubredoxins (MNXM739107; seedM:cpd28075), Fe*8, charge 2, SMILES [*][*][Fe+2]([*][*])([*][*])[*][*]

The same reaction in each source database:
- ModelSEED: O2 + 2 H+ + Octane + Reduced-Rubredoxins = H2O + 1-Octanol + Oxidized-Rubredoxins

Names: 1-hydroxylase; ALKANE-1-MONOOXYGENASE-RXN.c; alkane 1-hydroxylase; alkane 1-monooxygenase; alkane hydroxylase; alkane monooxygenase; alkane,reduced-rubredoxin:oxygen 1-oxidoreductase; fatty acid omega-hydroxylase; omega-hydroxylase; ALKANE-1-MONOOXYGENASE-RXN.p
EC numbers: 1.14.15.3 (alkane 1-monooxygenase)
Source identifiers: ModelSEED rxn19133, ModelSEED rxn19134
MetaNetX MNXR175293
